S100a1
Organism: Mus musculus
Protein name: Protein S100-A1

Receptors in cell-cell communication lists:
1. Tlr4 (Toll-like receptor 4): listed by CellTalkDB, ConnectomeDB2025, LIANA mouse consensus; inferred from the human pair; PMID 24833748
2. Ager (Advanced glycation end product-specific receptor): listed by ConnectomeDB2025, LIANA mouse consensus; inferred from the human pair; PMID 29444082
3. Ryr1 (Ryanodine receptor 1): listed by CellTalkDB, LIANA mouse consensus; PMID 30101473
4. Ryr2 (Ryanodine receptor 2): listed by CellTalkDB, LIANA mouse consensus; PMID 20645037
5. Trpm3 (Transient receptor potential cation channel subfamily M member 3): listed by LIANA mouse consensus